One subsystem of Haecon_GEMv05, a genome-scale metabolic model of Haemonchus contortus: 2 reactions.

1. Ecgonine Isomerase, Endoplasmatic Reticulum
   ecgonine ⇌ Pseudoecgonine  (endoplasmic reticulum)
   Evidence: PMID 8572717

2. Pseudoecgonine Coenzyme A Transferase, Endoplasmatic Reticulum
   ATP + CoA + H+ + Pseudoecgonine → AMP + PPi + Pseudoecgonyl Coenzyme A  (endoplasmic reticulum)
   Evidence: PMID 8572717

Subsystem: Alkaloids biosynthesis